CAF-mediated recruitment of immune cells and mechanisms of immunosuppression in the TME
Cancer-Associated Fibroblasts: Immunosuppressive Crosstalk with Tumor-Infiltrating Immune Cells and Implications for Therapeutic Resistance. Jogendra Singh Pawar, et al. Cancers (Basel). 2025 Aug;17(15). PMC12346030, F3

CAF-mediated recruitment of immune cells and mechanisms of immunosuppression in the TME. CAFs shape the tumor microenvironment toward a protumorigenic and immunosuppressive milieu by recruiting and affecting functions of various innate and adaptive immune cells. CAFs modulate the antitumor activity of immune cells through the secretion of multiple chemokines, cytokines, and other effector molecules. They (i) promote the transdifferentiation or polarization of immune cells such as tumor-associated macrophages (TAMs), tumor-associated neutrophils (TANs), mast cells (MCs), dendritic cells (DCs), and T lymphocytes into certain protumorigenic cell subsets; (ii) recruit and facilitate the activities of immune-inhibitory cells, including M2-type TAMs, N2-type TANs, regulatory DCs (rDCs), regulatory T (Treg) cells, and myeloid-derived suppressor cells (MDSCs); and (iii) restrict the cytotoxic activity and cytokine production of NK cells and cytotoxic T lymphocytes (CTLs). Reciprocally, several infiltrating immune cells such as TAMs, TANs, MCs, and DCs can contribute to the formation of immune-suppressive loops by effecting CAF activation and function. CAFs can also upregulate the expression of immune checkpoint molecules such as PD-1/PD-L1, CTLA4)/B7, LAG-3, and TIM-3 to induce T-cell (CD8 and CD4) dysfunction. Moreover, CAF-mediated remodeling of the ECM facilitates immune suppression through the production of fibronectin, collagen, MMPs, and activation of the focal adhesion kinase (FAK) signaling pathway (Created in BioRender. Amin, M. (2025) https://BioRender.com/92cbdud (accessed on 16 June 2025))

Candidate Homo sapiens genes, from OCR of the figure and alias matching: TAM, CLCF1, CXCL6, CHI3L1, MSC, YAP1, CXCL2, CXCL5, CD4, LAG3, CCL17, CCL22, CCL5, TSLP, CXCL1, TH
